fibronectin type III and SPRY domain-containing protein 2
KEGG ortholog K24490
Symbol: FSD2

## Genes in model organisms
* Homo sapiens (human): FSD2
* Rattus norvegicus (rat): Fsd2
